EHMT1: pathway-derived functional interactions
Reactome functional interaction network. Organism: Homo sapiens.

EHMT1 acts on [catalysis, same complex, shared input] RPS27A, UBA52, UBB, UBC.
EHMT1 acts on [catalysis] ATF7IP, H3-3A, H3C1, H3C15, H4C1, TP53.
EHMT1 inhibits (-) and is acted on by [activation, inhibition, same complex, shared input] ANAPC1, ANAPC10, ANAPC11, ANAPC15, ANAPC16, ANAPC2, ANAPC4, ANAPC5, ANAPC7, CDC16, CDC23, CDC26, CDC27, FZR1, UBE2C, UBE2D1, UBE2E1, UBE2S.
EHMT1 inhibits (-) and is acted on by [activation, inhibition] CEBPB, NFKB1, RELA.
EHMT1 is acted on by [expression control] NR3C1, TFAP2A, TFAP2C.
EHMT1 is functionally linked, without direction, to [same complex, shared input] CBX3, E2F6, L3MBTL2, MAX, MGA, PCGF6, RING1, RNF2, TFDP1, YAF2.
EHMT1 is functionally linked, without direction, to [same complex] EHMT2.
EHMT1 is functionally linked, without direction, to [same reaction] VENTX.